Relations of Homo sapiens MIR3194 in Comparative Toxicogenomics Database, through Pathway Commons

MIR3194 is affected by aflatoxin B1 [PMID 30157460]; hydrogen peroxide [PMID 26339600]; toluene [PMID 28245982].